Text mining of the figure suggests these Homo sapiens genes: LGR4, IL6, IL18, NFATC1

Caption: Role of the RANK/NF-κB (RANKL)/OPG signaling pathway in osteoporosis. Nuclear factor-κB, NF-κB; nuclear factor kappa B, RANK; nuclear factor-κB ligand, RANKL; inhibitor of NF-κB α, IκBα; osteoprotegerin, OPG; interleukin, IL; glycogen synthase kinase-3β, GSK-3β; nuclear factor of activated T-cells 1, NFATC1; forkhead box O, FoxO; reactive oxygen species, ROS; and macrophage colony-stimulating factor, MCSF.
Paper: Traditional Chinese medicine in osteoporosis: from pathogenesis to potential activity. Gang Cao, et al. Front Pharmacol. 2024;15:1370900. PMC11019011, F6
Pathway figure: Traditional Chinese medicine in osteoporosis: from pathogenesis to potential activity
